Inflammasome
Signalling relations curated in SPIKE. Organism: Homo sapiens.
Complex that activates Casp1 through induced proximity

Complex with members: NLRP1, CASP1, PYCARD, CASP5
Downstream: Inflammasome activates (+) CASP1 by physical interaction [Martinon 2002, PMID 12191486]
Downstream: Inflammasome activates (+) CASP5 by physical interaction [Martinon 2002, PMID 12191486]